N-acetylmuramate degradation in Yersinia pseudotuberculosis serotype I (strain IP32953)

Class: Amino-sugar metabolism

Member: N-acetylmuramic acid 6-phosphate etherase, gene murQ (YPTB2883), UniProt Q667V7, EC 4.2.1.126
  N-acetyl-D-muramate 6-phosphate + H2O = N-acetyl-D-glucosamine 6-phosphate + (R)-lactate [RHEA:26410]
  Function: Specifically catalyzes the cleavage of the D-lactyl ether substituent of MurNAc 6-phosphate, producing GlcNAc 6-phosphate and D-lactate. Together with AnmK, is also required for the utilization of anhydro-N-acetylmuramic acid (anhMurNAc) either imported from the medium or derived from its own cell wall murein, and thus plays a role in cell wall recycling.
  Evidence for the pathway: by sequence model
